Pathway figure: Pathway of Fbw7-mediated degradation
Paper: The ubiquitous nature of cancer: the role of the SCFFbw7 complex in development and transformation. KM Crusio, et al. Oncogene. ;29(35):4865-4873. PMC3651593, F1
Text mining of the figure suggests these Homo sapiens genes: UBC, RBX1, CUL1, SKP1
Text mining of the figure suggests these Mus musculus genes: Ubc, Rbx1, Cul1, Skp1

Caption: Pathway of Fbw7-mediated degradation. A putative Fbw7 substrate either harbors a negatively charged amino acid in the +4 position or is phosphorylated by a kinase at this position. It is then phosphorylated by an additional priming kinase, which allows the interaction of the substrate with the SCFFbw7 complex. Fbw7 holds the substrate in close proximity to the E2 enzyme (ubc), which enables the covalent conjugation of ubiquitin. The addition of polyubiquitin targets the substrate for degradation by the proteasome. Alternatively, a deubiquitinating enzyme removes covalently bound ubiquitn from the substrate preventing its degradation effectively stabilizing the substrate. Data discussed in this review show that Fbw7 regulates the stability of proteins that have been associated with proliferation suggesting Fbw7-mediated proteasomal degradation is a mechanism important to the maintenance of cellular quiescence. Conversely, antagonists to this pathway lead to cellular proliferation.
